Type: peptide

Targets:
- CCR3 [CCR3] (antagonist, selective; human)
- CXCR3 [CXCR3] (agonist, full agonist, selective; pKi 7.3-8.3; human; PMID 9660793, 15761110)

Ligand: CXCL9